Reaction: 2 H+ + 2 NADPH + 2 O2 + Dihydrokaempferol <-> 2 H2O + 2 NADP+ + (+)-Dihydromyricetin (SABIO-RK)